PHF8 (PHD finger protein 8)
Signalling relations curated in SPIKE. Organism: Homo sapiens.

Downstream: PHF8 activates (+) the regulation of H3K9-unmet by H3K9-met by demethylation, acting on H3K9-met [Feng 2010, PMID 20208542]
Downstream: PHF8 activates (+) H3 by demethylation, acting on H3C7 [Cheng 2010, PMID 20210320]
Interacts with: H3K4-met (CHIP) [PMID 20208542]